Regulon: Leu_leader regulon
Species: Salmonella typhimurium LT2
Database: RegPrecise 3
Biological process: Branched-chain amino acid biosynthesis
Regulator family: RF00512
Regulog: Leu_leader - Enterobacteriales
Regulator type: RNA regulatory element
Size: 4 genes in 1 operons
Method: comparative genomics reconstruction; positions are relative to the first gene's start codon

Regulated operons:
Operon leuA-leuB-leuC-leuD
  Element: GCTGGAGCTGAATTA... at -189 (score 141.6)
  leuA (STM0113): 2-isopropylmalate synthase (EC 2.3.3.13)
  leuB (STM0112): 3-isopropylmalate dehydrogenase (EC 1.1.1.85)
  leuC (STM0111): 3-isopropylmalate dehydratase large subunit (EC 4.2.1.33)
  leuD (STM0110): 3-isopropylmalate dehydratase small subunit (EC 4.2.1.33)
